Pathway figure: Photograph of Nissl-stained hippocampal region showing location and connections of subiculum (Sub)
Paper: Subicular Dendritic Arborization in Alzheimer’s Disease Correlates with Neurofibrillary Tangle Density. Eric Falke, et al. Am J Pathol. 2003 Oct;163(4):1615-1621. PMC1868320, F1

Caption: Photograph of Nissl-stained hippocampal region showing location and connections of subiculum (Sub). The subiculum receives direct innervation from layers II and III of the EC via the perforant pathway to the superficial portion of the molecular layer (ML) and the deep fusiform cellular layer (FL). Input from the EC (solid lines) is topographically organized with rostral and lateral portions primarily innervating the proximal subiculum (adjacent to hippocampal subfield CA1) and medial and caudal EC innervating the distal subiculum. The subiculum also receives strong innervation from CA1 (dashed lines) to the deeper molecular layer and pyramidal cell layer (PL). The subiculum originates the major output of the hippocampus sending projections (dotted lines) via the alveus-fimbria-fornix to subcortical limbic structures in the basal forebrain and diencephalon and to sensory-specific and mutimodal association cortices via direct connections and layer IV of the EC. (CA2, CA3, and CA4, ammonic subfields of the hippocampus; DG, dentate gyrus)
